SPRY4
Organism: Homo sapiens
Identifier: Q9C004
Protein name: Protein sprouty homolog 4

Regulation collected from pathway and interaction resources:
1. TESK1 (Dual specificity testis-specific protein kinase 1) acts on SPRY4 [HPRD, Lit-BM-17, PhosphoPoint, SPIKE; PMID 12027893, 17974561, 17145710]
2. RAF1 (RAF proto-oncogene serine/threonine-protein kinase) acts on SPRY4 [BioGRID, HPRD, InnateDB, PhosphoPoint; PMID 12717443]
3. AR (Androgen receptor) regulates transcription of SPRY4 [HTRIdb; PMID 20610535]
4. E2F4 (Transcription factor E2F4) regulates transcription of SPRY4 [HTRIdb; PMID 17531812]
5. HES7 (Transcription factor HES-7) represses transcription of SPRY4 [ExTRI, NTNU.Curated; PMID 19440349]
6. SPRY4-IT1 acts on SPRY4 [ncRDeathDB; PMID 21558391]

Intercellular roles and location: intracellular, transmembrane
NetPath pathways: Epidermal growth factor receptor (EGFR)